L-lysine biosynthesis via DAP pathway in Helicobacter pylori (strain J99 / ATCC 700824) (Campylobacter pylori J99)

Class: Amino-acid biosynthesis

Sub-pathway: (S)-tetrahydrodipicolinate from L-aspartate
Step 1 of 4: Aspartokinase, gene lysC (jhp_1150), UniProt Q9ZJZ7, EC 2.7.2.4
  L-aspartate + ATP = 4-phospho-L-aspartate + ADP [RHEA:23776]
Step 2 of 4: Aspartate-semialdehyde dehydrogenase, gene asd (jhp_1114), UniProt Q9ZK28, EC 1.2.1.11
  L-aspartate 4-semialdehyde + phosphate + NADP(+) = 4-phospho-L-aspartate + NADPH + H(+) [RHEA:24284]
  Function: Catalyzes the NADPH-dependent formation of L-aspartate-semialdehyde (L-ASA) by the reductive dephosphorylation of L-aspartyl-4-phosphate.
  Evidence for the pathway: by sequence model
Step 3 of 4: 4-hydroxy-tetrahydrodipicolinate synthase, gene dapA (jhp_0410), UniProt Q9ZM13, EC 4.3.3.7
  L-aspartate 4-semialdehyde + pyruvate = (2S,4S)-4-hydroxy-2,3,4,5-tetrahydrodipicolinate + H2O + H(+) [RHEA:34171]
  Location: Cytoplasm
  Evidence for the pathway: by sequence model
Step 4 of 4: 4-hydroxy-tetrahydrodipicolinate reductase, gene dapB (jhp_0460), UniProt Q9ZLW6, EC 1.17.1.8
  (S)-2,3,4,5-tetrahydrodipicolinate + NAD(+) + H2O = (2S,4S)-4-hydroxy-2,3,4,5-tetrahydrodipicolinate + NADH + H(+) [RHEA:35323]
  (S)-2,3,4,5-tetrahydrodipicolinate + NADP(+) + H2O = (2S,4S)-4-hydroxy-2,3,4,5-tetrahydrodipicolinate + NADPH + H(+) [RHEA:35331]
  Location: Cytoplasm
  Evidence for the pathway: by sequence model

Sub-pathway: LL-2,6-diaminopimelate from (S)-tetrahydrodipicolinate (succinylase route)
Step 3 of 3: Succinyl-diaminopimelate desuccinylase, gene dapE (jhp_0198), UniProt Q9ZMM0, EC 3.5.1.18
  N-succinyl-(2S,6S)-2,6-diaminopimelate + H2O = (2S,6S)-2,6-diaminopimelate + succinate [RHEA:22608]
  Cofactors: Zn(2+), Co(2+)
  Evidence for the pathway: by sequence model

Sub-pathway: DL-2,6-diaminopimelate from LL-2,6-diaminopimelate
Step 1 of 1: Diaminopimelate epimerase, gene dapF (jhp_0513), UniProt Q9ZLR5, EC 5.1.1.7
  (2S,6S)-2,6-diaminopimelate = meso-2,6-diaminopimelate [RHEA:15393]
  Location: Cytoplasm
  Function: Catalyzes the stereoinversion of LL-2,6-diaminopimelate (L,L-DAP) to meso-diaminopimelate (meso-DAP), a precursor of L-lysine and an essential component of the bacterial peptidoglycan.
  Evidence for the pathway: by sequence model

Sub-pathway: L-lysine from DL-2,6-diaminopimelate
Step 1 of 1: Diaminopimelate decarboxylase, gene lysA (jhp_0275), UniProt Q9ZME5, EC 4.1.1.20
  meso-2,6-diaminopimelate + H(+) = L-lysine + CO2 [RHEA:15101]
  Cofactors: pyridoxal 5'-phosphate
  Evidence for the pathway: by sequence model
